Compound: Eriolangin
KEGG compound C09414

[Properties]
* Formula: C20H28O6
* Exact mass: 364.1886
* Mol weight: 364.43

[Classification]
* Phytochemical compounds > Terpenoids > Sesquiterpenoids (C15) > Eudesmanes

[Cross-references]
* CAS: 52617-35-3
* PubChem: 11605
* KNApSAcK: C00003262
* NIKKAJI: J244.397J
